Resistance to second generation antiandrogens in prostate cancer: pathways and mechanisms
Resistance to second generation antiandrogens in prostate cancer: pathways and mechanisms. Shiv Verma, et al. Cancer Drug Resist. 2020;3(4):742-761. PMC8992566, F4

Mechanisms of enzalutamide and abiraterone acetate resistance in prostate cancer cells. Aberrant activation of PI3K/Akt pathway overexpressing p110β with loss of PTEN gene. Interaction of p85α subunits with Src kinase activates MAPK. Activated Akt overexpresses N-Myc, FOXO, ONECUT2 and EZH2 leads to activation of HIF1α, SMAD3, SOX2, and Nanog through suppressing TP53 and RB1. AR in the presence of hnRPA-1 forms AR-Vs and activates NF-κB signaling which in turn up-regulates IL-6 gene expression. Long-term exposure to antiandrogens significantly increases GR expression. Interaction of aberrant β-catenin of Wnt signaling to AR leads to expression target genes involved prostate cancer cell proliferation, tumor growth, stem cell marker expression, and chemotherapy drug resistance. Interaction of these genes with each other and with AR promotes enzalutamide/abiraterone acetate mediated neuroendocrine prostate cancer (NEPC) and castration resistant prostate cancer (CRPC) formation. PI3K: phosphatidylinositol-3 kinase; PTEN: phosphatase and tensin homolog; MAPK: mitogen-activated protein kinase; EZH2: enhancer of zeste homolog 2; HIF1α: hypoxia-inducible factors- α; SOX2: SRY-box transcription factor 2; TP53: tumor protein 53; RB1: retinoblastoma1; hnRPA-1: heterogeneous nuclear ribonucleoprotein A1; IL-6: interleukin-6; AR-vs: Androgen receptor variants; AR: androgen receptor; GR: glucocorticoid receptor; CRPC: castration resistant prostate cancer; NEPC: neuroendocrine prostate cancer; BCAF: B-cell activating factor; LT: Lymphotoxin-β; AURKA: Aurora kinase A

Text mining of the figure suggests these Homo sapiens genes: MAPK4, AURKA, TP53, RB1, SOX2, NANOG, SMAD3, SRC, PTEN, EZH2, AR, ONECUT2, CD40, STAT3, LTB, CTNNB1
